Text mining of the figure suggests these Homo sapiens genes: ADM, AFP, XIAP

Caption: Involved molecular mechanism of AFP promoting MDR in cancer cells. AFP can activate the PI3K/AKT signaling pathway, and the activation of this pathway further promotes the activation of NF-κB. The activated NF-κB, such as p65, can translocate into the nucleus. After p65 translocates into the nucleus, on the one hand, it can stimulate the transcription of drug resistance genes, thereby increasing the efflux of chemotherapeutic drugs; on the other hand, it can promote the expression of anti-apoptotic genes, thus enhancing the survival ability of cancer cells
Paper: AFP promotes cancer multidrug resistance through activating PI3K/Akt/NF-κB signaling pathway. Siren Feng, et al. Sci Rep. 2026;16(NA). PMC12774998, F6
Pathway figure: Involved molecular mechanism of AFP promoting MDR in cancer cells
